Organism: Comamonas testosteroni (Pseudomonas testosteroni)

Sub-pathway: 3,4-dihydroxybenzoate from phthalate
Step 3 of 3: 4,5-dihydroxyphthalate decarboxylase, gene phtD, UniProt Q59727, EC 4.1.1.55
  4,5-dihydroxyphthalate + H(+) = 3,4-dihydroxybenzoate + CO2 [RHEA:24184]

Pathway: phthalate degradation (xenobiotic degradation) in Comamonas testosteroni (Pseudomonas testosteroni).
